Organism: Homo sapiens

Regulation collected from pathway and interaction resources:
- Binding partners, no direction known: [this gene product] [HINT, IntAct; PMID 27456980, 31467407]; DLEU1 [HPRD, SPIKE; PMID 16169070]; LMBRD1 [HINT, IntAct; PMID 27456980, 28572511]; PEA15 [HPRD, SPIKE; PMID 16169070]; SARAF [HPRD, SPIKE; PMID 16169070, 17145710]; XRCC6 [HPRD, SPIKE; PMID 16169070]

Intercellular roles and location: intracellular, transmembrane

Target: ABCD4
Identifier: O14678
Protein name: Lysosomal cobalamin transporter ABCD4